Organism: Clostridium kluyveri DSM 555
Source: RegPrecise 3
Regulator type: Transcription factor
Regulation mode: repressor
Size: 2 genes in 1 operons
Method: comparative genomics reconstruction; positions are relative to the first gene's start codon

Regulated operons:
- nrdD-nrdG. Sites: ACACAATATATAGTAG at -32 (score 5.6); ATGCTACATGTTGTGA at 0 (score 4.6). Genes: nrdD (CKL_3757): Ribonucleotide reductase of class III (anaerobic), large subunit (EC 1.17.4.2); nrdG (CKL_3756): Ribonucleotide reductase of class III (anaerobic), activating protein (EC 1.97.1.4).

Regulon: NrdR regulon
Biological process: Deoxyribonucleotide biosynthesis
Effector: Deoxyribonucleotides
Regulator family: NrdR
Regulator locus tag: CKL_1344
Regulog: NrdR - Clostridia-1
